Pathway figure: ABCA1 cell signaling pathways
Paper: Regulation of ATP binding cassette transporter A1 (ABCA1) expression: cholesterol-dependent and – independent signaling pathways with relevance to inflammatory lung disease. Patrick He, et al. Respir Res. 2020;21:250. PMC7519545, Fig. 1
Automatic matches of the figure's words to Homo sapiens gene names (unchecked): APOA1, TLR4, ABCA1, MERTK, MYD88, SCAP

Caption: ABCA1 cell signaling pathways. The cholesterol-dependent signaling pathways which regulate ABCA1 include the LXR/RXR and SREBP-2 pathway. These two pathways are activated in response to changes in intracellular cholesterol levels by oxysterols and SREBP-2 molecules which target the transcriptions factors, LXR/RXR and SREBP-2, respectively. The cholesterol-independent signaling pathways associated with ABCA1 regulation include the NF-κB, TLR4/Myleoid88, JAK2/STAT3, cAMP/PKA, apoptosis pathways involved in regulating inflammatory responses
